Pathway figure: Sucrose metabolic pathway in cyanobacteria (adapted from Curatti et al
Paper: Renewable energy from Cyanobacteria: energy production optimization by metabolic pathway engineering. Naira Quintana, et al. Appl Microbiol Biotechnol. 2011 Aug;91(3):471-490. PMC3136707, F1

Caption: Sucrose metabolic pathway in cyanobacteria (adapted from Curatti et al. ). Sucrose synthase has only been found in heterocyst-forming cyanobacteria. Genes encoding metabolic enzymes: agp, ugp, sps, spp, sus, inv, ces. Metabolites: ADP-Glc, G1P, UDP-Glc, F6Pm, Fru, Suc6P, Glc
